Caption: All KEGG Orthology numbers (KO) and Enzyme numbers (EC) obtained from KEGG database.
Paper: Symbiotic bacteria mediate volatile chemical signal synthesis in a large solitary mammal species. Wenliang Zhou, et al. ISME J. 2021 Jul;15(7):2070-2080. PMC8245644, F4
Pathway figure: Reconstruction of the microbe-mediated metabolic pathway for chemical signals in anogenital gland secretions of giant pandas
